5-isopropyl-6-(5-methyl-1,3,4-oxadiazol-2-yl)-N-(2-methyl-1H-pyrrolo(2,3-b)pyridin-5-yl)pyrrolo(2,1-f)(1,2,4)triazin-4-amine
organism not stated, Comparative Toxicogenomics Database, MeSH C529910

5-isopropyl-6-(5-methyl-1,3,4-oxadiazol-2-yl)-N-(2-methyl-1H-pyrrolo(2,3-b)pyridin-5-yl)pyrrolo(2,1-f)(1,2,4)triazin-4-amine results in decreased activity of protein:
- FGFR1, KDR (PMID 20100840)
